Pak2 (MGI:MGI:1339984)
GO-CAM causal activity model. Organism: Mus musculus.

Annotated activities:
- Pak2 acts causally upstream of or within protein autophosphorylation [sequence orthology: PMID 11805089]
- Pak2 acts causally upstream of or within obsolete cellular response to organic cyclic compound [direct assay: PMID 23509247]
- Pak2 acts causally upstream of or within dendritic spine development [genetic interaction: PMID 23509247]
- Pak2 acts causally upstream of or within protein phosphorylation [sequence orthology: PMID 11805089]
- Pak2 has protein kinase activity [direct assay: PMID 23509247]
- Pak2 has protein serine/threonine kinase activity; input PR:000050559; output PR:000050558 [direct assay: PMID 28408623]
- Pak2 has protein serine/threonine kinase activity [sequence similarity: PMID 10352232]